2-Amino-4-hydroxy-6-hydroxymethyl-7-8-dihydropteridinediphosphate (cpd02920) in ModelSEED biochemistry

formula C7H8N5O8P2, charge -3, mass 353.0; SMILES Nc1nc2c(c(=O)[nH]1)NC(COP(=O)([O-])OP(=O)([O-])[O-])C=N2; InChIKey MVEJIMFQRYSSOR-UHFFFAOYSA-K

Synonyms: (2-amino-4-hydroxy-7,8-dihydropteridin-6-yl)methyl diphosphate; (2-amino-4-oxo-3,4,7,8-tetrahydropteridin-6-yl)methyl diphosphate; (7,8-dihydropterin-6-yl)methyl diphosphate; 2-Amino-4-hydroxy-6-hydroxymethyl-7,8-dihydropteridine diphosphate; 2-Amino-7,8-dihydro-4-hydroxy-6-(diphosphooxymethyl)pteridine; 2-amino-7,8-dihydro-4-hydroxy-6-(diphosphooxymethyl)-pteridine; 6-hydroxymethyl-7,8-dihydropterin diphosphate; 6-hydroxymethyl-dihydropterin diphosphate

KEGG C04807; MetaCyc DIHYDROPTERIN-CH2OH-PP; ChEBI 72950; BiGG 2ahhmd, 6hmhptpp

Formed in:
- ATP + 6-hydroxymethyl dihydropterin <=> AMP + H+ + 2-Amino-4-hydroxy-6-hydroxymethyl-7-8-dihydropteridinediphosphate (rxn02503, EC 2.7.6.3)
- ATP + 6-hydroxymethyl dihydropterin <=> AMP + H+ + 2-Amino-4-hydroxy-6-hydroxymethyl-7-8-dihydropteridinediphosphate (rxn30033)
Consumed in:
- ABEE + 2-Amino-4-hydroxy-6-hydroxymethyl-7-8-dihydropteridinediphosphate => PPi + Dihydropteroate (rxn02201, EC 2.5.1.15)
- 2-Amino-4-hydroxy-6-hydroxymethyl-7-8-dihydropteridinediphosphate + 4-(B-D-ribofuranosyl)aminobenzene 5'-phosphate <=> PPi + 7,8-dihydropterin-6-ylmethyl-4-(B-D-ribofuranosyl) aminobenzene 5'-phosphate (rxn10491)
- 2-Amino-4-hydroxy-6-hydroxymethyl-7-8-dihydropteridinediphosphate + 4-(beta-D-ribofuranosyl)aminobenzene-5'-phosphate => PPi + 7,8-H2pterin-6-yl-methyl-4-(beta-D-ribofuranosyl)aminobenzene 5'-phosphate (rxn20800, EC 2.5.1.105)
- 4-Aminosalicylate + 2-Amino-4-hydroxy-6-hydroxymethyl-7-8-dihydropteridinediphosphate => PPi + 2-hydroxy-7,8-dihydropteroate (rxn53554)